# HDAC3 (histone deacetylase 3)

Organism: Homo sapiens
Source: PhosphoSitePlus regulatory sites

Modified sites with a known effect (6):
- Y298 phosphorylation: LVLGGGGyTVRNVAR | process: carcinogenesis, induced; cell motility, induced; transcription, induced | PMID 34973135
- Y325 phosphorylation: AISEELPySEYFEYF | function: activity, induced | process: cell growth, induced | note: cell proliferation increased in HER2-positive breast cancer cells | PMID 30317579
- Y328 phosphorylation: EELPYSEyFEYFAPD | function: activity, induced; intracellular localization; enzymatic activity, induced | process: carcinogenesis, induced; cell growth, induced | PMID 30317579; 31430896
- Y331 phosphorylation: PYSEYFEyFAPDFTL | function: activity, induced; intracellular localization; enzymatic activity, induced | process: carcinogenesis, induced; cell growth, induced | PMID 30317579; 31430896
- S374 phosphorylation: KMLNHAPsVQIHDVP | function: molecular association, regulation; acetylation; enzymatic activity, inhibited | process: transcription, inhibited | protein binding: DAD1 (disrupted) | note: inhibits deacetylation of p65 | PMID 34244427
- S424 phosphorylation: DHDNDKEsDVEI___ | function: molecular association, regulation; acetylation; enzymatic activity, induced | process: cell cycle regulation | protein binding: KPNA2 (induced); PKG1 (induced) | PMID 15805470; 26356530; 26663086; 27798112; 32772249

Protein type: Apoptosis; Cell cycle regulation; DEACETYLASE; DECROTONYLASE; Deacetylase; EC 3.5.1.98; Nuclear receptor co-regulator; Transcription, coactivator/corepressor
UniProt: O15379
